pathway: Cysteine and methionine metabolism

ModelSEED model template for microbial. Each reaction is followed by the functional roles that bring it into a model.

S-Adenosyl-L-methionine <=> H+ + 5-Methylthioadenosine + 1-Aminocyclopropane-1-carboxylate (rxn00128; conditional)
  requires: 1-aminocyclopropane-1-carboxylate synthase (EC 4.4.1.14)
H2O + 5-Methylthioadenosine <=> Adenine + 5-Methylthio-D-ribose (rxn01021; conditional)
  requires: (S-adenosylhomocysteine nucleosidase (EC 3.2.2.9) AND 5'-methylthioadenosine nucleosidase (EC 3.2.2.16)) OR adenosylhomocysteine nucleosidase (EC 3.2.2.9)
ATP + 5-Methylthio-D-ribose <=> ADP + H+ + methylthioribose-1-phosphate (rxn02894; conditional)
  requires: 5-methylthioribose kinase (EC 2.7.1.100) OR S-methyl-5-thioribose kinase (EC 2.7.1.100)
methylthioribose-1-phosphate <=> methylthioribulose-1-phosphate (rxn03057; conditional)
  requires: Methylthioribose-1-phosphate isomerase (EC 5.3.1.23)
methylthioribulose-1-phosphate => H2O + 2,3-diketo5-methylthio-1-phosphopentane (rxn05104; conditional)
  requires: Methylthioribulose-1-phosphate dehydratase (EC 4.2.1.109)
2,3-diketo5-methylthio-1-phosphopentane <=> 2-Hydroxy-3-keto-5-methylthiopentenyl-1-phosphate (rxn05105; conditional)
  requires: 2,3-diketo-5-methylthiopentyl-1-phosphate enolase OR 2,3-diketo-5-methylthiopentyl-1-phosphate enolase-phosphatase (EC 3.1.3.77)
H2O + 2-Hydroxy-3-keto-5-methylthiopentenyl-1-phosphate => Phosphate + 1,2-dihydroxy-3-keto-5-methylthiopentene (rxn05106; conditional)
  requires: 2,3-diketo-5-methylthiopentyl-1-phosphate enolase-phosphatase (EC 3.1.3.77) OR 2-hydroxy-3-keto-5-methylthiopentenyl-1-phosphate phosphatase
O2 + 1,2-dihydroxy-3-keto-5-methylthiopentene <=> Formate + H+ + CO + 3-Methylthiopropionate (rxn05091; conditional)
  requires: acireductone dioxygenase (Ni2+-requiring) (EC 1.13.11.53)
H2O + S-Adenosyl-homocysteine <=> Homocysteine + Adenosine (rxn00141; conditional)
  requires: Adenosylhomocysteinase (EC 3.3.1.1)
S-Adenosyl-L-methionine + Homocysteine => S-Adenosyl-homocysteine + L-Methionine + H+ (rxn00452; conditional)
  requires: Homocysteine S-methyltransferase (EC 2.1.1.10)
H2O + ATP + L-Methionine => Phosphate + PPi + S-Adenosyl-L-methionine (rxn00126; conditional)
  requires: Archaeal S-adenosylmethionine synthetase (EC 2.5.1.6) OR S-adenosylmethionine synthetase (EC 2.5.1.6)
H2O + S-Adenosyl-homocysteine <=> Adenine + S-Ribosylhomocysteine (rxn00143; conditional)
  requires: (S-adenosylhomocysteine nucleosidase (EC 3.2.2.9) AND 5'-methylthioadenosine nucleosidase (EC 3.2.2.16)) OR adenosylhomocysteine nucleosidase (EC 3.2.2.9)
Phosphate + 5-Methylthioadenosine <=> Adenine + methylthioribose-1-phosphate (rxn01022; conditional)
  requires: 5'-methylthioadenosine phosphorylase (EC 2.4.2.28)
Acetyl-CoA + L-Serine => CoA + O-Acetyl-L-serine (rxn00423; conditional)
  requires: Serine acetyltransferase (EC 2.3.1.30)
H2S + O-Acetyl-L-serine => Acetate + L-Cysteine (rxn00649; conditional)
  requires: Cysteine synthase (EC 2.5.1.47) OR Cysteine synthase B (EC 2.5.1.47)
H2O + L-Cysteine => NH3 + Pyruvate + H+ + H2S (rxn00566; conditional)
  requires: Cystathionine gamma-lyase (EC 4.4.1.1) OR Cystathionine beta-lyase (EC 4.4.1.8)
Sulfite + L-Cysteine <=> H+ + H2S + L-Cysteate (rxn00651; conditional)
2-Oxoglutarate + L-Cysteine <=> L-Glutamate + Mercaptopyruvate (rxn00647; conditional)
L-Glutamate + 4-methylthio 2-oxobutyrate <=> 2-Oxoglutarate + L-Methionine (rxn05108; conditional)
  requires: Glutamine-dependent 2-keto-4-methylthiobutyrate transaminase OR tyrosine transaminase (EC 2.6.1.5)
H2O + O2 + L-Methionine <=> NH3 + H2O2 + 4-methylthio 2-oxobutyrate (rxn00450; conditional)
L-Serine <=> H2O + Dehydroalanine (rxn00426; conditional)
2 GSH + L-Cystine <=> 2 L-Cysteine + Oxidized glutathione (rxn00826; conditional)
L-Cysteine <=> D-Cysteine (rxn00652; conditional)
2 GSH + Homocystine <=> Oxidized glutathione + 2 Homocysteine (rxn00956; conditional)
Homocysteine + 5-Methyltetrahydrofolate <=> L-Methionine + Tetrahydrofolate (rxn00693; conditional)
  requires: 5-methyltetrahydrofolate--homocysteine methyltransferase (EC 2.1.1.13) OR Methionine synthase activation domain (EC 2.1.1.13)
H2O + L-Methionine <=> NH3 + 2-Oxobutyrate + MTTL (rxn00456; conditional)
Acetyl-CoA + L-Homoserine => CoA + O-Acetyl-L-homoserine (rxn01303; conditional)
  requires: Homoserine O-acetyltransferase (EC 2.3.1.31)
H2S + O-Acetyl-L-homoserine => Acetate + Homocysteine (rxn00952; conditional)
  requires: O-acetylhomoserine sulfhydrylase (EC 2.5.1.49)
Homocysteine + 5-Methyltetrahydropteroyltri-L-glutamate <=> L-Methionine + Tetrahydropteroyltri-L-glutamate (rxn03052; conditional)
  requires: 5-methyltetrahydropteroyltriglutamate--homocysteine methyltransferase (EC 2.1.1.14)
H2O + L-Methionine + trdox <=> L-Methionine S-oxide + trdrd (rxn06077; conditional)
  requires: Peptide methionine sulfoxide reductase MsrA (EC 1.8.4.11) OR L-methionine (R)-S-oxide reductase (EC 1.8.4.14)
H2S2O3 + O-Acetyl-L-homoserine + trdrd => Acetate + H+ + Sulfite + Homocysteine + trdox (rxn06078; conditional)
  requires: O-acetylhomoserine sulfhydrylase (EC 2.5.1.49)
H2O + L-Cystathionine => NH3 + Pyruvate + Homocysteine (rxn15166; conditional)
  requires: Cystathionine beta-lyase (EC 4.4.1.8)
H2O + D-Cysteine <=> NH3 + Pyruvate + H+ + H2S (rxn01365; conditional)
Succinyl-CoA + L-Homoserine => CoA + O-Succinyl-L-homoserine (rxn01304; conditional)
  requires: Homoserine O-succinyltransferase (EC 2.3.1.46)
H2O + O-Succinyl-L-homoserine => NH3 + Succinate + H+ + 2-Oxobutyrate (rxn00740; conditional)
  requires: Cystathionine gamma-synthase (EC 2.5.1.48)
H2O + L-Cystine <=> NH3 + Pyruvate + Thiocysteine (rxn01735; conditional)
Sulfite + Mercaptopyruvate <=> Pyruvate + H2S2O3 (rxn02229; conditional)
NAD + 3-Mercaptolactate <=> NADH + H+ + Mercaptopyruvate (rxn02228; conditional)
  requires: L-lactate dehydrogenase (EC 1.1.1.27)
2-Oxoglutarate + L-Cysteine <=> Mercaptopyruvate + DL-Glutamate (rxn15090; conditional)
2-Oxoglutarate + L-Cysteine <=> D-Glutamate + Mercaptopyruvate (rxn15091; gapfilling)
H2O + NAD + 3-Sulfinoalanine <=> NADH + NH3 + H+ + 3-Sulfinopyruvate (rxn01905; conditional)
H2O + 3-Sulfinopyruvate <=> Pyruvate + Sulfite (rxn15497; gapfilling)
NAD + (S)-3-Sulfolactate <=> NADH + H+ + 3-Sulfopyruvate (rxn03963; conditional)
  requires: (R)-2-hydroxyacid dehydrogenase (EC 1.1.1.272)
NADP + (2R)-3-Sulfolactate <=> NADPH + H+ + 3-Sulfopyruvate (rxn04935; conditional)
  requires: (R)-2-hydroxyacid dehydrogenase (EC 1.1.1.272)
2-Oxoglutarate + L-Cysteate <=> L-Glutamate + 3-Sulfopyruvate (rxn01757; conditional)
2-Oxoglutarate + 3-Sulfinoalanine <=> L-Glutamate + 3-Sulfinopyruvate (rxn01906; conditional)
S-Adenosyl-L-methionine + DNA cytosine => S-Adenosyl-homocysteine + H+ + DNA 5-methylcytosine (rxn06799; conditional)
  requires: SAM-dependent methlytransferase YrrT OR SAM-dependent methlytransferase UbiG
3-Sulfolactate <=> Pyruvate + Sulfite (rxn07449; conditional)
H2O + L-Cysteate <=> NH3 + Pyruvate + Sulfite (rxn07450; conditional)
(S)-3-Sulfolactate <=> Pyruvate + Sulfite (rxn15695; gapfilling)
(2R)-3-Sulfolactate <=> Pyruvate + Sulfite (rxn15696; gapfilling)
H2S2O3 + O-Acetyl-L-serine <=> Acetate + H+ + S-sulfocysteine (rxn02246; conditional)
L-Cysteine + O-Acetyl-L-homoserine <=> Acetate + H+ + Cystathionine (rxn02302; conditional)
  requires: Cystathionine gamma-synthase (EC 2.5.1.48)
O2 + L-Ascorbate + H+ + 1-Aminocyclopropane-1-carboxylate <=> 2 H2O + CO2 + HCN + Dehydroascorbate + Ethylene (rxn04992; conditional)
H+ + H2S + phosphoserine <=> Phosphate + L-Cysteine (rxn05035; conditional)
L-Cysteine + O-Succinyl-L-homoserine <=> Succinate + H+ + L-Cystathionine (rxn15395; conditional)
O2 + 1,2-dihydroxy-3-keto-5-methylthiopentene => Formate + 2 H+ + 4-methylthio 2-oxobutyrate (rxn05092; conditional)
  requires: 1,2-dihydroxy-3-keto-5-methylthiopentene dioxygenase (EC 1.13.11.54) OR acireductone dioxygenase [iron(II)-requiring] (EC 1.13.11.54)
H2O + 2,3-diketo5-methylthio-1-phosphopentane <=> Phosphate + 1,2-dihydroxy-3-keto-5-methylthiopentene (rxn05107; conditional)
H2S + O-Succinyl-L-homoserine => Succinate + Homocysteine (rxn05957; conditional)
  requires: O-succinylhomoserine sulfhydrylase (EC 4.2.99.9)
L-Cysteine + O-Acetyl-L-homoserine <=> Acetate + H+ + L-Cystathionine (rxn28338; gapfilling)
H2S2O3 + O-Acetyl-L-serine <=> Acetate + H+ + L-Selenocysteine (rxn34662; gapfilling)